A compound

[Properties]
Formula: C36H63N2O17P2R(C5H8)n

[Reactions]
this compound + Protein asparagine <=> Dolichyl diphosphate + Glycoprotein with the oligosaccharide chain attached by N-glycosyl linkage to protein L-asparagine (R04216, EC 2.4.99.18)
this compound + H2O <=> Oligosaccharide phosphate + Dolichyl phosphate (R04272, EC 3.6.1.44)

[Classification]
Lipids > PR  Prenol lipids > PR03 Polyprenols > PR0309 Dolichol diphosphates

This compound is Dolichyl diphosphooligosaccharide.
KEGG compound C04213
Also called: Oligosaccharide-diphosphodolichol; Oligosaccharide-PP-Dol

[Comment]
Generic compound in reaction hierarchy

[Cross-references]
PubChem: 6886
